Reaction: Phosphate + 5'-Methylthioinosine <-> Hypoxanthine + 5-Methylthio-D-ribose 1-phosphate (SABIO-RK)

Pseudomonas aeruginosa: S-methyl-5'-thioinosine phosphorylase (EC 2.4.2.44), PA3004 (Q9HZK1). Source: Methylthioinosine phosphorylase from Pseudomonas aeruginosa. Structure and annotation of a novel enzyme in quorum sensing (PMID 21197954).
  Phosphate + 5'-Methylthioinosine => 5-Methylthio-D-ribose 1-phosphate + Hypoxanthine
  5'-Methylthioinosine + Phosphate => 5-Methylthio-D-ribose 1-phosphate + Hypoxanthine; inhibited by 5'-Deoxy-5'-(methylthio)adenosine
  5'-Methylthioinosine + Phosphate => 5-Methylthio-D-ribose 1-phosphate + Hypoxanthine; inhibited by 5'-Methylthio-immucillin-H
  Phosphate + 5'-Methylthioinosine => Hypoxanthine + 5-Methylthio-D-ribose 1-phosphate; inhibited by 5'-Phenylthio-immucillin-H
  Phosphate + 5'-Methylthioinosine => Hypoxanthine + 5-Methylthio-D-ribose 1-phosphate; inhibited by 5'-Methylthio-4'-deaza-1'-aza-2'-deoxy-1'-(9-methylene)-immucillin-H